Target: LINC00052
Organism: Homo sapiens
Identifier: Q96N35
Protein name: Putative uncharacterized protein encoded by LINC00052

Regulation collected from pathway and interaction resources:
1. AR (Androgen receptor) regulates transcription of LINC00052 [HTRIdb; PMID 20610535]

Intercellular roles and location: transmembrane, transmembrane predicted